MNXR161533: Phospholipid: diacylglycerol acyltransferase (18:2(9Z,12Z)/20:5(5Z,8Z,11Z,14Z,17Z)/18:3(6Z,9Z,12Z))

Reaction: 1,2-Diacyl-sn-glycerol(18:2(9Z,12Z)/20:5(5Z,8Z,11Z,14Z,17Z)) + Phosphatidylcholine(16:0/18:3(6Z,9Z,12Z)) = 1-16:0-2-lysophosphatidylcholine + Triacylglycerol (18:2(9Z,12Z)/20:5(5Z,8Z,11Z,14Z,17Z)/18:3(6Z,9Z,12Z))
Not balanced or not checked.
Compounds:
- 1,2-Diacyl-sn-glycerol(18:2(9Z,12Z)/20:5(5Z,8Z,11Z,14Z,17Z)) (MNXM1091559; biggM:12dgr182n6205n3)
- Phosphatidylcholine(16:0/18:3(6Z,9Z,12Z)) (MNXM1093724; biggM:pc160183n6)
- 1-16:0-2-lysophosphatidylcholine (MNXM1091649; biggM:1agpc160)
- Triacylglycerol (18:2(9Z,12Z)/20:5(5Z,8Z,11Z,14Z,17Z)/18:3(6Z,9Z,12Z)) (MNXM1094224; biggM:tag182n6205n3183n6)

The same reaction in each source database:
- BiGG PLDAGAT_LNA_EPA_GLNA_PC_2_c (Phospholipid: diacylglycerol acyltransferase (18:2(9Z,12Z)/20:5(5Z,8Z,11Z,14Z,17Z)/18:3(6Z,9Z,12Z))): 1-16:0-2-lysophosphatidylcholine + Triacylglycerol (18:2(9Z,12Z)/20:5(5Z,8Z,11Z,14Z,17Z)/18:3(6Z,9Z,12Z)) = Phosphatidylcholine(16:0/18:3(6Z,9Z,12Z)) + 1,2-Diacyl-sn-glycerol(18:2(9Z,12Z)/20:5(5Z,8Z,11Z,14Z,17Z))
